EC 3.5.1.15: aspartoacylase (BRENDA) (part 2 of 2)
Reaction: N-acyl-L-aspartate + H2O = a carboxylate + L-aspartate

Protein in Rattus norvegicus: rat [D'Adamo 1978]; studied in [Endo 1978, D'Adamo 1977, Goldstein 1976, D'Adamo 1973, Baslow 1999, Barash 1991, Klugmann 2005, Surendran 2007, Bitto 2007, Hanaya 2008, Surendran 2009]; Sprague-Dawley rat pups [Hershfield 2006]; male sprague-dawley rats [Madhavarao 2004]; Aspa (Q9R1T5) (female wild-type Kyoto-Wistar and tremor rats) [Francis 2006]
Natural substrates and products in Rattus norvegicus: N-acetyl-L-aspartic acid + H2O -> acetate + aspartic acid [D'Adamo 1978, Endo 1978, D'Adamo 1977, Goldstein 1976, D'Adamo 1973, Baslow 1999, Barash 1991]; N-acetylaspartic acid + H2O -> L-asparatate + acetate [Hershfield 2006]; N-acetylaspartic acid + H2O -> L-asparatate + acetate (enzyme mutations cause the Canavan disease) [Madhavarao 2004]; N-acetylaspartic acid + H2O -> L-asparatate + acetate (the enzyme is involved in negative regulation of brain-derived neurotrophic factor, BDNF, and timing of postnatal oligodendrogenesis, overview) [Francis 2006]; N-acetylaspartic acid + H2O -> L-asparatate + acetate (restoration of deficient enzyme activity by enzyme expression in CNS neurons does not ameliorate motor deficits and demyelination in a model of Canavan disease, which is caused by elevated levels of N-acetylaspartic acid, NAA, neuronal expression of ASPA can compensate for NAA-mediated neuronal hyperexcitation, but not for oligodebdrocyte dysfunciton, overview) [Klugmann 2005]; N-acetylaspartic acid + H2O -> aspartate + acetate (enzyme mutations cause the Canavan disease and type 2 diabetes) [Surendran 2007]; N-acetyl-L-aspartate + H2O -> aspartate + acetate (deficiency in enzyme activity leads to spongiform degeneration of the white matter of the brain and is the established cause of Canavan disease) [Bitto 2007]; N-acetylaspartic acid + H2O -> aspartate + acetate [Surendran 2009]
Substrates and products in Rattus norvegicus: N-acyl L-aspartic acid + H2O -> acetate + L-aspartate [D'Adamo 1978, Endo 1978, D'Adamo 1977, Goldstein 1976, D'Adamo 1973, Baslow 1999, Barash 1991]; N-methyl aspartic acid, N-carbamoyl aspartic acid and N-glycyl aspartic acids are no substrates [D'Adamo 1977]; N-formyl aspartic acid + H2O -> formate + aspartate [D'Adamo 1977]; acetyl-DL-alanine + H2O -> acetate + DL-alanine [Goldstein 1976]; acetyl-DL-methionine + H2O -> acetate + methionine [Goldstein 1976]; acetyl-L-glutamate + H2O -> acetate + glutamate [Goldstein 1976]; acetyl-L-leucine + H2O -> acetate + leucine [Goldstein 1976]; chloroacetyl-DL-alanine + H2O -> chloroacetate + DL-alanine [Goldstein 1976]; chloroacetyl-DL-norleucine + H2O -> chloroacetate + DL-norleucine [Goldstein 1976]; chloroacetyl-L-aspartate + H2O -> chloroacetate + L-aspartate [Goldstein 1976]; chloroacetyl-L-leucine + H2O -> chloroacetate + L-leucine [Goldstein 1976]; N-acetylaspartic acid + H2O -> L-asparatate + acetate [Madhavarao 2004, Francis 2006, Klugmann 2005]; N-acetyl-L-aspartate + H2O -> L-aspartate + acetic acid [Hanaya 2008]
Metals and ions in Rattus norvegicus: Zn2+ (necessary for activity) [Bitto 2007]
Activators (+) in Rattus norvegicus: chloroacetylamino acids [Goldstein 1976]; Triton X-100 (increases activity of the enzyme) [Goldstein 1976]
Inhibitors (-) in Rattus norvegicus: aspartic acid (0.002 M, 20-25% inhibition) [D'Adamo 1977]; glutamic acid (0.002 M, 20-25% inhibition) [D'Adamo 1977]; N-ethylmaleimide [D'Adamo 1977]; p-hydroxymercuribenzoate [D'Adamo 1977]
KM in Rattus norvegicus: 0.1 mM for N-acetyl-L-aspartic acid [D'Adamo 1978]; 0.2 mM for N-acyl L-aspartic acid (brain enzyme) [D'Adamo 1977, Goldstein 1976]
Specific activity in Rattus norvegicus: 0.47 µmol/min/mg [D'Adamo 1977]; 0.42 µmol/min/mg [Goldstein 1976]
Function in Rattus norvegicus: enzyme deficiency is involved in Canavan disease and type 2 diabetes, high levels of N-acetylaspartic acid induce inflammatory agents TNFalpha, p38MAPK, iNOS, PKC, COX2 and ICAM3, and alters proteins levels and smooth muscle contractility, which contributes to the gastrointestinal disorder, overview [Surendran 2009]
Localisation in Rattus norvegicus: cytosol [D'Adamo 1977, D'Adamo 1973, Barash 1991, Klugmann 2005]; cytoplasm [Hershfield 2006]; subcellular localization analysis, the enzyme is active in cytoplasm and in nucleus [Hershfield 2006]; nucleoplasm [Hershfield 2006]; nucleus [Hershfield 2006]; immunohistochemical localization analysis [Madhavarao 2004]
Source tissue in Rattus norvegicus: brain [D'Adamo 1978, Endo 1978, D'Adamo 1977, Goldstein 1976, D'Adamo 1973, Hershfield 2006, Madhavarao 2004, Klugmann 2005, Bitto 2007]; heart [D'Adamo 1978, D'Adamo 1973]; kidney [D'Adamo 1978, Endo 1978, D'Adamo 1977, D'Adamo 1973]; liver [D'Adamo 1978, D'Adamo 1977, D'Adamo 1973]; muscle [D'Adamo 1978, D'Adamo 1973]; mammary gland [D'Adamo 1973]; spinal cord [D'Adamo 1973]; brain (enzyme activity expressed only in oligodendrocytes) [Baslow 1999]; kidney (abundant expression, especially in proximal tubules) [Hershfield 2006]; immunocolorimetric analysis of enzyme distribution in the brain, enzyme staining does not colocalize with CC1 [Hershfield 2006]; oligodendrocyte (high expression level) [Hershfield 2006]; central nervous system (immunohistochemical localization analysis, high enzyme content in oligodendrocytes along with CC1, and in white matter, including the corpus callosum and the cerebellar white matter, less abundant enzyme content in grey matter, including cerebral cortex, descending neuronal fibers, and microglial cells, no enzyme in astroyctes and forebrain, overview) [Madhavarao 2004]; brain (in situ hybridization, quantitative expression analysis in brain of wild-type and tremor rats, overview) [Francis 2006]; neuron (primary cortical neuron culture) [Francis 2006]; neuron-oligodendrocyte co-culture (neurons from wild-type embryos are co-cultured with oligodendrocytes prepared from either wild-type or tremor rats) [Francis 2006]; oligodendrocyte (primary cell culture) [Francis 2006]; neuron [Klugmann 2005]; oligodendrocyte [Klugmann 2005]; stomach [Surendran 2007, Surendran 2009]; circular smooth muscle [Surendran 2009]
Variants in Rattus norvegicus: restoration of deficient enzyme activity in CNS neurons does not ameliorate motor deficits and demyelination in a model of Canavan disease, which is caused by elevated levels of N-acetylaspartic acid, NAA, neuronal expression of ASPA can compensate for NAA-mediated neuronal hyperexcitation, but not for oligodebdrocyte dysfunciton, phenotypes, overview [Klugmann 2005]
Subunits in Rattus norvegicus: monomer (1 * 38000, SDS-PAGE) [Hershfield 2006]
Molecular weight in Rattus norvegicus: 36000 Da (about, gel filtration) [Hershfield 2006]; 38000 Da (1 * 38000, SDS-PAGE) [Hershfield 2006]
pH optimum in Rattus norvegicus: 7.5-8.5 [D'Adamo 1977]; 8 (assay at) [Madhavarao 2004]
pH range in Rattus norvegicus: 3-10 [D'Adamo 1977]
Temperature optimum in Rattus norvegicus: 37 °C (assay at) [Madhavarao 2004]
Thermal stability in Rattus norvegicus: 57 °C (rapidly denatures above) [D'Adamo 1977]
Stability in Rattus norvegicus: pure enzyme extremely unstable [D'Adamo 1977]
Storage in Rattus norvegicus: -20°C, frozen storage of undialyzed enzyme for a few days leads to a complete disappearance of activity following a single thaw [D'Adamo 1977]
Crystal structure in Rattus norvegicus: resolution 1.8 angstrom [Bitto 2007]
Cloning in Rattus norvegicus: expression of the GFP-tagged enzyme in COS-7 cells in cytoplasm, nucleoplasm, and nuclei [Hershfield 2006]; quantitative expression analysis in brain of wild-type and tremor rats [Francis 2006]; expression in Escherichia coli [Bitto 2007]
Purification in Rattus norvegicus: partial [D'Adamo 1977]; native enzyme from brain by subcellular fractionation, and anion exchange chromatography [Hershfield 2006]
Names used in Rattus norvegicus: N-acetyl-aspartate deacetylase [D'Adamo 1977]; NAA acylase [Baslow 1999]; ASPA [Hershfield 2006, Madhavarao 2004, Francis 2006, Klugmann 2005, Surendran 2007, Bitto 2007]; aminoacylase-2 [Surendran 2007]; Aspartoacylase [Surendran 2007, Bitto 2007, Hanaya 2008]; aminoacylase 2 [Bitto 2007]

Protein in Mus musculus: mouse [Goldstein 1976]; Aspa (Q8R3P0) (mouse) [Namboodiri 2000]; studied in [Surendran 2006, George 2004, Wang 2007, Kumar 2009, Francis 2012]; Aspa (Q8R3P0) (gene ASPA) [Gautier 2014]
Natural substrates and products in Mus musculus: N-acetyl-L-aspartic acid + H2O -> acetate + aspartic acid [Goldstein 1976, Namboodiri 2000]; N-acetylaspartic acid + H2O -> L-asparatate + acetate (hydrolysis of N-acetylaspartic acid is important to maintain healthy neurons, the enzyme is upregulated in duodenum of obesity-induced diabetic mice, which might be responsible for diabetic neuropathy, overview) [Surendran 2006]; the enzyme functions in concert with the plasma membrane transporter NaDC3, that specifically transports N-acetylaspartic acid into the cell [George 2004]; N-acetylaspartic acid + H2O -> L-asparatate + acetate (enzyme deficiency, due to mutations of aspartoacylase II, causes the Canavan disease, which is associated with optical neuropathy) [George 2004]; N-acetylaspartate + H2O -> aspartate + acetate [Wang 2007]; N-acetylaspartate + H2O -> acetate + L-aspartate [Gautier 2014]
Substrates and products in Mus musculus: N-acyl L-aspartic acid + H2O -> acetate + L-aspartate [Goldstein 1976, Namboodiri 2000]; N-acetylalanine + H2O -> acetate + alanine (poor substrate, 0.1% of the activity towards N-acetyl-aspartate) [Namboodiri 2000]; N-acetylarginine + H2O -> acetate + arginine (poor substrate, 0.1% of the activity towards N-acetyl-aspartate) [Namboodiri 2000]; N-acetylasparagine + H2O -> acetate + aspartate + NH3 (10% of the activity towards N-acetylaspartate; product: product is aspartate, not asparagine, indicating the enzyme catalyzes deacetylation as well as hydrolysis of the beta acid amide) [Namboodiri 2000]; N-acetylcysteine + H2O -> acetate + cysteine (poor substrate, 0.1% of the activity towards N-acetyl-aspartate) [Namboodiri 2000]; N-acetylglutamate + H2O -> acetate + glutamate (poor substrate, 0.1% of the activity towards N-acetyl-aspartate) [Namboodiri 2000]; N-acetylglutamine + H2O -> acetate + glutamine (poor substrate, 0.1% of the activity towards N-acetyl-aspartate) [Namboodiri 2000]; N-acetylleucine + H2O -> acetate + leucine (poor substrate, 0.1% of the activity towards N-acetyl-aspartate) [Namboodiri 2000]; N-acetyllysine + H2O -> acetate + lysine (poor substrate, 0.1% of the activity towards N-acetyl-aspartate) [Namboodiri 2000]; N-acetylmethionine + H2O -> acetate + methionine (poor substrate, 0.1% of the activity towards N-acetyl-aspartate) [Namboodiri 2000]; N-acetylphenylalanine + H2O -> acetate + phenylalanine (poor substrate, 0.1% of the activity towards N-acetyl-aspartate) [Namboodiri 2000]; N-acetylproline + H2O -> acetate + proline (poor substrate, 0.1% of the activity towards N-acetyl-aspartate) [Namboodiri 2000]; N-acetyltyrosine + H2O -> acetate + tyrosine (poor substrate, 0.1% of the activity towards N-acetyl-aspartate) [Namboodiri 2000]; N-acetylaspartic acid + H2O -> L-asparatate + acetate [Surendran 2006, George 2004]; N-acetyl-L-aspartate + H2O -> L-aspartate + acetate [Francis 2012]
Activators (+) in Mus musculus: chloroacetylamino acids [Goldstein 1976]; Triton X-100 (increases activity of the enzyme) [Goldstein 1976]; upregulation of aspartoacylase activity in the duodenum of obesity induced diabetes mouse [Surendran 2006]
KM in Mus musculus: 0.3-0.5 mM for N-acyl-aspartic acid (recombinant enzyme, purified from bacteria) [Namboodiri 2000]; 1.69 mM for N-acetylaspartate (ASPA isolated from cytosol) [Wang 2007]; 3.7-5 mM for N-acetylaspartate (ASPA isolated from myelin) [Wang 2007]
Specific activity in Mus musculus: 0.45 µmol/min/mg [Goldstein 1976]
Function in Mus musculus: lack of aspartoacylase activity disrupts survival and differentiation of neural progenitors and oligodendrocytes in a mouse model of Canavan disease. ASPA knockout leads to degeneration of white matter [Kumar 2009]; physiological function (aspartoacylase activity supports adenosine triphosphate synthesis in oligodendrocytes during hypoglycemia in vitro. The loss of enzyme function during the early stages of postnatal development significantly compromises oligodendrocyte oxidative integrity) [Francis 2012]; malfunction (mutations in gene Aspa lead to Canavan disease characterized by defective synthesis of myelin. Loss of expression of aspartoacylase does not lead to macrophage polarization) [Gautier 2014]; metabolism (enzyme substrate N-acetylaspartate is the second-most abundant metabolite in the brain, being produced by neurons and used by oligodendrocytes to coordinate their differentiation, energy production, and lipid synthesis) [Gautier 2014]; physiological function (Aspa might be relevant to the loss of viable macrophages in the peritoneum, transcription factor Gata6 regulates aspartoacylase expression in resident peritoneal macrophages and controls their survival, perturbed metabolic regulator aspartoacylase facilitates generation of acetyl CoA, gene expression profiling and phenotype, overview. Mutant mice lacking functional Aspa phenocopy the higher propensity to death leading to a contraction of resident peritoneal macrophages) [Gautier 2014]
Expression in Mus musculus: down-regulated (enzyme expression is decreased during the early stages of postnatal development) [Francis 2012]
Localisation in Mus musculus: cytosol [Wang 2007, Kumar 2009]; synthesis and storage in neuron, hydrolytic cleavage in the oligodendrocyte [Wang 2007]; nucleus [Kumar 2009]
Source tissue in Mus musculus: brain [Goldstein 1976, Namboodiri 2000, Surendran 2006, Wang 2007, Francis 2012, Gautier 2014]; duodenum (in situ immunostaining of the enzyme in duodenum of healthy and diabetic mice, overview) [Surendran 2006]; neuron [Surendran 2006]; ciliary body [George 2004]; eye (ocular tissue, enzyme expression pattern) [George 2004]; iris [George 2004]; lens [George 2004]; co-localization with plasma membrane transporter NaDC3 in the optic system, in situ hybridization, overview [George 2004]; retina [George 2004]; retinal pigment epithelium [George 2004]; brain (expression of full-length ASPA at embryonic day 12.5, when oligodendrocyte progenitors first appear during development) [Kumar 2009]; cerebral white matter [Kumar 2009]; oligodendrocyte (ASPA is an oligodendrocyte-specific enzyme, most active in immature oligodendrocytes) [Kumar 2009]; oligodendrocyte [Francis 2012]; macrophage (resident peritoneal) [Gautier 2014]
Variants in Mus musculus: knockout of aspartoacylase activity leads to sponginess and loss of white matter in Canavan disease, and to increased expression/activity of cdk2, NCAM, nestin, vimentin, and NG2. Differentiation of neuronal progenitor cells is arrested, phenotype, overview [Kumar 2009]; Gata6flox/flox mice on a mixed 129S1/SvImJ and CD-1 background are bred with Lyz2-Cre+/- on a C57BL/6 background to yield Cre+/-Gata6-Mac mice and Cre-/- Gata6flox/flox littermate control mice. Nur7 mice bearing mutant Aspa alleles are on a C57BL/6J background and compared with C57BL/6J mice [Gautier 2014]
Molecular weight in Mus musculus: 60000 Da (recombinant mASPA fusion protein, SDS-PAGE) [Namboodiri 2000]; 35000 Da (immunoblot analysis) [Wang 2007]; 70000 Da (dimer) [Wang 2007]
pH optimum in Mus musculus: 8 (assay at) [Surendran 2006]; 8 [Wang 2007]
Temperature optimum in Mus musculus: 37 °C (assay at) [Surendran 2006]
Cloning in Mus musculus: gene identified with human cDNA, cloned into a thioredoxin fusion vector and overexpressed in bacteria [Namboodiri 2000]; gene Aspa, expression analysis [Gautier 2014]
Purification in Mus musculus: recombinant enzyme, overexpressed in bacteria [Namboodiri 2000]
Names used in Mus musculus: murine aspartoacylase (mASPA) [Namboodiri 2000]; ASPA [Surendran 2006, Wang 2007, Kumar 2009, Francis 2012, Gautier 2014]; aspartoacylase II [George 2004]; Aspartoacylase [Wang 2007]; N-Acetyl-L-aspartate amidohydrolase [Wang 2007]

Protein in Sus scrofa: pig [D'Adamo 1977, Goldstein 1976, D'Adamo 1973, Birnbaum 1955, Birnbaum 1952]
Natural substrates and products in Sus scrofa: N-acetyl-L-aspartic acid + H2O -> acetate + aspartic acid [D'Adamo 1977, Goldstein 1976, D'Adamo 1973, Birnbaum 1955, Birnbaum 1952]
Substrates and products in Sus scrofa: N-acyl L-aspartic acid + H2O -> acetate + L-aspartate [D'Adamo 1977, Goldstein 1976, D'Adamo 1973, Birnbaum 1955, Birnbaum 1952]; acetyl-DL-methionine + H2O -> acetate + methionine [Goldstein 1976, Birnbaum 1952]; chloroacetyl-DL-alanine + H2O -> chloroacetate + DL-alanine [Goldstein 1976, Birnbaum 1952]; chloroacetyl-L-aspartate + H2O -> chloroacetate + L-aspartate [Goldstein 1976, Birnbaum 1955]; acetyl-DL-aspartic acid + H2O -> acetate + DL-aspartate [Birnbaum 1955, Birnbaum 1952]; chloroacetyl-DL-leucine + H2O -> chloroacetate + DL-leucine [Birnbaum 1955, Birnbaum 1952]; chloroacetyl-DL-serine + H2O -> chloroacetate + DL-serine [Birnbaum 1955, Birnbaum 1952]; chloroacetyl-L-asparagine + H2O -> chloroacetate + L-asparagine (poor substrate) [Birnbaum 1955]; chloroacetyl-L-glutamic acid + H2O -> chloroacetate + L-glutamate [Birnbaum 1955]; glycyl-L-asparagine + H2O -> glycine + L-asparagine [Birnbaum 1955]; glycyl-L-aspartic acid + H2O -> glycine + L-aspartate [Birnbaum 1955]; glycyl-L-glutamic acid + H2O -> glycine + L-glutamate [Birnbaum 1955]; chloroacetyl-DL-aspartic acid + H2O -> chloroacetate + DL-aspartate [Birnbaum 1952]; chloroacetyl-DL-glutamic acid + H2O -> chloroacetate + DL-glutamate [Birnbaum 1952]
Activators (+) in Sus scrofa: chloroacetylamino acids [Goldstein 1976]; Triton X-100 (increases activity of the enzyme) [Goldstein 1976]
KM in Sus scrofa: 0.2 mM for N-acyl L-aspartic acid [D'Adamo 1977, Goldstein 1976]
Source tissue in Sus scrofa: brain [D'Adamo 1977, Goldstein 1976, D'Adamo 1973]; kidney [D'Adamo 1977, D'Adamo 1973, Birnbaum 1955, Birnbaum 1952]
Thermal stability in Sus scrofa: 70 °C (stable at) [D'Adamo 1977]
Application in Sus scrofa: nutrition (development of a general and simple procedure for the resolution of racemic amino acids) [Birnbaum 1952]
Names used in Sus scrofa: aspartic acid acylase [Birnbaum 1955, Birnbaum 1952]

Protein in Bos taurus: bovine [Goldstein 1976, Kaul 1991, Namboodiri 2000]
Natural substrates and products in Bos taurus: N-acetyl-L-aspartic acid + H2O -> acetate + aspartic acid [Goldstein 1976, Kaul 1991, Namboodiri 2000]
Substrates and products in Bos taurus: N-acyl L-aspartic acid + H2O -> acetate + L-aspartate [Goldstein 1976, Kaul 1991, Namboodiri 2000]; N-carbobenzoxy-L-aspartate + H2O -> ? [Kaul 1991]; N-tert-butoxycarbonyl-L-aspartic acid alpha-benzyl ester + H2O -> ? [Kaul 1991]; N-tert-butoxycarbonyl-L-aspartic acid beta-benzyl ester + H2O -> ? [Kaul 1991]
Metals and ions in Bos taurus: Ca2+ (stimulates activity 20-40%) [Kaul 1991]; Mg2+ (stimulates activity 20-40%) [Kaul 1991]; Mn2+ (stimulates activity 20-40%, above 0.1 mM inhibition) [Kaul 1991]; Zn2+ (stimulates activity 20-40%, above 0.1 mM inhibition) [Kaul 1991]
Activators (+) in Bos taurus: chloroacetylamino acids [Goldstein 1976]; Triton X-100 (increases activity of the enzyme) [Goldstein 1976, Kaul 1991]; dithiothreitol (enhances activity) [Kaul 1991]; NP-40 (enhances activity) [Kaul 1991]; Tween-20 (enhances activity) [Kaul 1991]
Inhibitors (-) in Bos taurus: Glycyl-L-aspartate [Kaul 1991]; N-carbobenzoxy-D-aspartic acid [Kaul 1991]; N-tert-butoxycarbonyl-D-aspartic acid-beta-benzyl ester [Kaul 1991]
KM in Bos taurus: 0.85 mM for N-acyl-L-aspartic acid [Kaul 1991]
Specific activity in Bos taurus: 0.019-0.02 µmol/min/mg [Kaul 1991]
Source tissue in Bos taurus: brain [Goldstein 1976, Kaul 1991, Namboodiri 2000]
Subunits in Bos taurus: monomer (1 * 58000, SDS-PAGE, reducing conditions) [Kaul 1991]
Molecular weight in Bos taurus: 58000 Da (SDS-PAGE) [Kaul 1991]

Protein in Gallus sp.: chicken, no activity in chick embryos up to 14 days [D'Adamo 1978]; studied in [D'Adamo 1977]
Natural substrates and products in Gallus sp.: N-acetyl-L-aspartic acid + H2O -> acetate + aspartic acid [D'Adamo 1978, D'Adamo 1977]
Substrates and products in Gallus sp.: N-acyl L-aspartic acid + H2O -> acetate + L-aspartate [D'Adamo 1978, D'Adamo 1977]
KM in Gallus sp.: 0.1 mM for N-acetyl-L-aspartic acid [D'Adamo 1978]
Source tissue in Gallus sp.: brain [D'Adamo 1978, D'Adamo 1977]; heart [D'Adamo 1978]; kidney [D'Adamo 1978, D'Adamo 1977]; liver [D'Adamo 1978, D'Adamo 1977]; muscle [D'Adamo 1978]

Protein in Macaca mulatta: rhesus monkey [Goldstein 1976]
Natural substrates and products in Macaca mulatta: N-acetyl-L-aspartic acid + H2O -> acetate + aspartic acid [Goldstein 1976]
Substrates and products in Macaca mulatta: N-acyl L-aspartic acid + H2O -> acetate + L-aspartate [Goldstein 1976]
Activators (+) in Macaca mulatta: chloroacetylamino acids [Goldstein 1976]; Triton X-100 (increases activity of the enzyme) [Goldstein 1976]
KM in Macaca mulatta: 5.1 mM for N-acyl-L-aspartic acid [Goldstein 1976]
Specific activity in Macaca mulatta: 0.98 µmol/min/mg [Goldstein 1976]
Source tissue in Macaca mulatta: brain [Goldstein 1976]
pH optimum in Macaca mulatta: 8.5 (N-acetyl-L-aspartate as substrate) [Goldstein 1976]
Purification in Macaca mulatta: partial [Goldstein 1976]

Protein in Columba sp.: pigeon [D'Adamo 1978, Goldstein 1976]
Natural substrates and products in Columba sp.: N-acetyl-L-aspartic acid + H2O -> acetate + aspartic acid [D'Adamo 1978, Goldstein 1976]
Substrates and products in Columba sp.: N-acyl L-aspartic acid + H2O -> acetate + L-aspartate [D'Adamo 1978, Goldstein 1976]
Activators (+) in Columba sp.: chloroacetylamino acids [Goldstein 1976]; Triton X-100 (increases activity of the enzyme) [Goldstein 1976]
Specific activity in Columba sp.: 0.25 µmol/min/mg [Goldstein 1976]
Source tissue in Columba sp.: brain [D'Adamo 1978, Goldstein 1976]

Protein in Mesocricetus auratus: hamster [Goldstein 1976]
Natural substrates and products in Mesocricetus auratus: N-acetyl-L-aspartic acid + H2O -> acetate + aspartic acid [Goldstein 1976]
Substrates and products in Mesocricetus auratus: N-acyl L-aspartic acid + H2O -> acetate + L-aspartate [Goldstein 1976]
Activators (+) in Mesocricetus auratus: chloroacetylamino acids [Goldstein 1976]; Triton X-100 (increases activity of the enzyme) [Goldstein 1976]
Specific activity in Mesocricetus auratus: 0.29 µmol/min/mg [Goldstein 1976]
Source tissue in Mesocricetus auratus: brain [Goldstein 1976]

Protein in Oryctolagus cuniculus: rabbit [Goldstein 1976]
Natural substrates and products in Oryctolagus cuniculus: N-acetyl-L-aspartic acid + H2O -> acetate + aspartic acid [Goldstein 1976]
Substrates and products in Oryctolagus cuniculus: N-acyl L-aspartic acid + H2O -> acetate + L-aspartate [Goldstein 1976]
Activators (+) in Oryctolagus cuniculus: chloroacetylamino acids [Goldstein 1976]; Triton X-100 (increases activity of the enzyme) [Goldstein 1976]
Specific activity in Oryctolagus cuniculus: 0.3 µmol/min/mg [Goldstein 1976]
Source tissue in Oryctolagus cuniculus: brain [Goldstein 1976]

Protein in Rattus norvegicus Sprague Dawley: studied in [Goldstein 1976, D'Adamo 1973]
Natural substrates and products in Rattus norvegicus Sprague Dawley: N-acetyl-L-aspartic acid + H2O -> acetate + aspartic acid [D'Adamo 1973]
Substrates and products in Rattus norvegicus Sprague Dawley: acetyl-DL-alanine + H2O -> acetate + DL-alanine [Goldstein 1976]; acetyl-DL-methionine + H2O -> acetate + methionine [Goldstein 1976]; acetyl-L-glutamate + H2O -> acetate + glutamate [Goldstein 1976]; acetyl-L-leucine + H2O -> acetate + leucine [Goldstein 1976]; N-acyl L-aspartic acid + H2O -> acetate + L-aspartate [Goldstein 1976, D'Adamo 1973]

Protein in Felis catus: cat [Goldstein 1976]
Natural substrates and products in Felis catus: N-acetyl-L-aspartic acid + H2O -> acetate + aspartic acid [Goldstein 1976]
Substrates and products in Felis catus: N-acyl L-aspartic acid + H2O -> acetate + L-aspartate [Goldstein 1976]
Activators (+) in Felis catus: chloroacetylamino acids [Goldstein 1976]; Triton X-100 (increases activity of the enzyme) [Goldstein 1976]
Source tissue in Felis catus: brain [Goldstein 1976]

Protein in Macaca iris: java monkey [Goldstein 1976]
Natural substrates and products in Macaca iris: N-acetyl-L-aspartic acid + H2O -> acetate + aspartic acid [Goldstein 1976]
Substrates and products in Macaca iris: N-acyl L-aspartic acid + H2O -> acetate + L-aspartate [Goldstein 1976]
Activators (+) in Macaca iris: chloroacetylamino acids [Goldstein 1976]; Triton X-100 (increases activity of the enzyme) [Goldstein 1976]
Source tissue in Macaca iris: brain [Goldstein 1976]

Protein in Cavia porcellus: guinea pig, strain Hartley [Endo 1978]
Natural substrates and products in Cavia porcellus: N-acetyl-L-aspartic acid + H2O -> acetate + aspartic acid [Endo 1978]
Substrates and products in Cavia porcellus: N-acyl L-aspartic acid + H2O -> acetate + L-aspartate [Endo 1978]
Source tissue in Cavia porcellus: brain [Endo 1978]; kidney [Endo 1978]

Protein in Carassius auratus: goldfish [Baslow 1999]
Natural substrates and products in Carassius auratus: N-acetyl-L-aspartic acid + H2O -> acetate + aspartic acid [Baslow 1999]
Substrates and products in Carassius auratus: N-acyl L-aspartic acid + H2O -> acetate + L-aspartate [Baslow 1999]
Source tissue in Carassius auratus: brain [Baslow 1999]
Names used in Carassius auratus: NAA acylase [Baslow 1999]

Protein in Rattus norvegicus Wistar: studied in [Endo 1978]
Natural substrates and products in Rattus norvegicus Wistar: N-acetyl-L-aspartic acid + H2O -> acetate + aspartic acid [Endo 1978]
Substrates and products in Rattus norvegicus Wistar: N-acyl L-aspartic acid + H2O -> acetate + L-aspartate [Endo 1978]

Protein in no activity in Cavia porcellus: guinea pig [D'Adamo 1978]; male albino [Goldstein 1976]

Protein in Prochlorococcus marinus: studied in [Namboodiri 2000]
Cloning in Prochlorococcus marinus: putative aspartoacylase identified, homologous to human ASPA [Namboodiri 2000]

References:
[D'Adamo 1978] D'Adamo, A.F.; Wertman, E.; Foster, F.; Schneider, H. A radiochemical assay for N-acetyl-L-aspartate amidohydrolase (EC 3.5.1.15) and its occurrence in the tissues of the chicken (1978), Life Sci., 23, 791-796.
[Endo 1978] Endo, Y. Deacetylation and deformylation of N-acyl amino acids by kidney acylases (1978), FEBS Lett., 95, 281-283.
[D'Adamo 1977] D'Adamo, A.F.; Peisach, J.; Manner, G.; Weiler, C.T. N-Acetyl-aspartate amidohydrolase: Purification and properties (1977), J. Neurochem., 28, 739-744.
[Goldstein 1976] Goldstein, F.B. Amidohydrolases of brain; enzymatic hydrolysis of N-acetyl-L-aspartate and other N-acyl-L-amino acids (1976), J. Neurochem., 26, 45-49.
[D'Adamo 1973] D'Adamo, A.F.; Smith, J.C.; Weiler, C. The occurrence of N-acetylaspartate amidohydrolase (aminoacylase II) in the developing rat (1973), J. Neurochem., 20, 1275-1278.
[Birnbaum 1955] Birnbaum, S.M. Aminoacylase amino acid acylases I and II from hog kidney (1955), Methods Enzymol., 2, 115-119.
[Kaul 1991] Kaul, R.; Casanova, J.; Johnson, A.B.; Tang, P.; Matalon, R. Purification, characterization, and localization of aspartoacylase from bovine brain (1991), J. Neurochem., 56, 129-135.
[Namboodiri 2000] Namboodiri, M.A.A.; Corigliano-Murphy, A.; Jiang, G.; Rollag, M.; Provencio, I. Murine aspartoacylase: cloning, expression and comparison with the human enzyme (2000), Mol. Brain Res., 77, 285-289.
[Baslow 1999] Baslow, M.H.; Suckow, R.F.; Sapirstein, V.; Hungund, B.L. Expression of aspartoacylase activity in cultured rat macroglial cells is limited to oligodendrocytes (1999), J. Mol. Neurosci., 13, 47-53.
[Barash 1991] Barash, V.; Flhor, D.; Morag, B.; Boneh, A.; Elpeleg, O.N.; Gilon, C. A radiometric assay for aspartoacylase activity in human fibroblasts: application for the diagnosis of canavan's disease (1991), Clin. Chim. Acta, 201, 175-182.
[Birnbaum 1952] Birnbaum, S.M.; Levintow, L.; Kingsley, R.B.; Greenstein, J.P. Specificity of amino acid acylases (1952), J. Biol. Chem., 194, 455-470.
[Surendran 2006] Surendran, S.; Matalon, R.; Tyring, S.K. Upregulation of aspartoacylase activity in the duodenum of obesity induced diabetes mouse: implications on diabetic neuropathy (2006), Biochem. Biophys. Res. Commun., 345, 973-975.
[George 2004] George, R.L.; Huang, W.; Naggar, H.A.; Smith, S.B.; Ganapathy, V. Transport of N-acetylaspartate via murine sodium/dicarboxylate cotransporter NaDC3 and expression of this transporter and aspartoacylase II in ocular tissues in mouse (2004), Biochim. Biophys. Acta, 1690, 63-69.
[Hershfield 2006] Hershfield, J.R.; Madhavarao, C.N.; Moffett, J.R.; Benjamins, J.A.; Garbern, J.Y.; Namboodiri, A. Aspartoacylase is a regulated nuclear-cytoplasmic enzyme (2006), FASEB J., 20, 2139-2141.
[Madhavarao 2004] Madhavarao, C.N.; Moffett, J.R.; Moore, R.A.; Viola, R.E.; Namboodiri, M.A.; Jacobowitz, D.M. Immunohistochemical localization of aspartoacylase in the rat central nervous system (2004), J. Comp. Neurol., 472, 318-329.
[Francis 2006] Francis, J.S.; Olariu, A.; McPhee, S.W.; Leone, P. Novel role for aspartoacylase in regulation of BDNF and timing of postnatal oligodendrogenesis (2006), J. Neurosci. Res., 84, 151-169.
[Klugmann 2005] Klugmann, M.; Leichtlein, C.B.; Symes, C.W.; Serikawa, T.; Young, D.; During, M.J. Restoration of aspartoacylase activity in CNS neurons does not ameliorate motor deficits and demyelination in a model of Canavan disease (2005), Mol. Ther., 11, 745-753.
[Wang 2007] Wang, J.; Matalon, R.; Bhatia, G.; Wu, G.; Li, H.; Liu, T.; Lu, Z.H.; Ledeen, R.W. Bimodal occurrence of aspartoacylase in myelin and cytosol of brain (2007), J. Neurochem., 101, 448-457.
[Surendran 2007] Surendran, S. Upregulation of N-acetylaspartic acid alters inflammation, transcription and contractile associated protein levels in the stomach and smooth muscle contractility (2007), Mol. Biol. Rep., 345, 973-975.
[Bitto 2007] Bitto, E.; Bingman, C.A.; Wesenberg, G.E.; McCoy, J.G.; Phillips, G.N. Structure of aspartoacylase, the brain enzyme impaired in Canavan disease (2007), Proc. Natl. Acad. Sci. USA, 104, 456-461.
[Hanaya 2008] Hanaya, R.; Kiura, Y.; Kurisu, K.; Sakai, N.; Serikawa, T.; Sasa, M. N-acetyl-L-aspartate activates hippocampal CA3 neurons in rodent slice preparations (2008), Brain Res. Bull., 75, 663-667.
[Kumar 2009] Kumar, S.; Biancotti, J.C.; Matalon, R.; de Vellis, J. Lack of aspartoacylase activity disrupts survival and differentiation of neural progenitors and oligodendrocytes in a mouse model of Canavan disease (2009), J. Neurosci. Res., 87, 3415-3427.
[Surendran 2009] Surendran, S. Upregulation of N-acetylaspartic acid alters inflammation, transcription and contractile associated protein levels in the stomach and smooth muscle contractility (2009), Mol. Biol. Rep., 36, 201-206.
[Francis 2012] Francis, J.S.; Strande, L.; Markov, V.; Leone, P. Aspartoacylase supports oxidative energy metabolism during myelination (2012), J. Cereb. Blood Flow Metab., 32, 1725-1736.
[Gautier 2014] Gautier, E.; Ivanov, S.; Williams, J.; Huang, S.; Marcelin, G.; Fairfax, K.; Wang, P.; Francis, J.; Leone, P.; Wilson, D.; Artyomov, M.; Pearce, E.; Randolph, G. Gata6 regulates aspartoacylase expression in resident peritoneal macrophages and controls their survival (2014), J. Exp. Med., 211, 1525-1531.